Compound: Phenazocine
KEGG compound C11790

## Properties
Formula: C22H27NO
Exact mass: 321.2093
Mol weight: 321.45

## Pathways
Opioid analgesics (map07039)

## Classification
Anatomical Therapeutic Chemical (ATC) classification > N NERVOUS SYSTEM > N02 ANALGESICS > N02A OPIOIDS > N02AD Benzomorphan derivatives > N02AD02 Phenazocine
Narcotics and psychotropics in Japan [br08308.html] > Narcotics by Control Act Article 2 Table 1 (76 substances)

## Comment
ATC code: N02AD02

## Cross-references
CAS: 127-35-5
PubChem: 13954
NIKKAJI: J5.392I
